Pathway figure: MicroRNAs downregulated in OSCC target multiple genes in the PI3K/AKT pathway
Paper: Oral squamous cell carcinoma: microRNA expression profiling and integrative analyses for elucidation of tumourigenesis mechanism. Mayakannan Manikandan, et al. Mol Cancer. 2016;15:28. PMC4823852, F7
Automatic matches of the figure's words to Homo sapiens gene names (unchecked): MTOR, EIF4E, RHEB, TSC2, RPS6, HRAS, BOLL, RAC1, BCR, SYK, CD19, BAD, PI3, PTEN, CHUK, MDM2
Automatic matches of the figure's words to Mus musculus gene names (unchecked): Mtor, tp, Eif4e, Rheb, Tsc2, Rps6, Hras, Boll, Rac1, Bcr, Syk, Ces1a, Cd19, Bad, Pten, Chuk, Mdm2

Caption: MicroRNAs downregulated in OSCC target multiple genes in the PI3K/AKT pathway. Shown here are the 5 miRNAs significantly downregulated in OSCC and their validated target genes that participate in the PI3K/Akt signaling pathway (hsa04151). Blue rectangles represent the miRNAs, yellow rectangles represent genes targeted by only one miRNA, and orange rectangles represent genes targeted by more than one miRNA. Green rectangles represent genes that are not targeted by any of the miRNAs studied herein. Figure developed from the output of Diana miRpath V.2
